References for The Cox19 Assembly Protein (Cox19) Family (TC 8.A.239)
============================================================

Gao, S., H. Zhang, X. Zhang, J. Wang, W. Bai, and B. Jiang. (2024). COX19 Is a New Target of MACC1 and Promotes Colorectal Cancer Progression by Regulating Copper Transport in Mitochondria. J Nutr 154: 381-394.